MCL1 (MCL1 apoptosis regulator, BCL2 family member)
Homo sapiens, PhosphoSitePlus regulatory sites

Protein type: Apoptosis; Channel, misc.; Inhibitor; Membrane protein, integral; Mitochondrial
UniProt: Q07820

Modified sites with a known effect (17):
- K40 acetylation: GRLLATEkEASARRE | function: protein stabilization; molecular association, regulation; ubiquitination | process: carcinogenesis, induced; cell growth, induced; apoptosis, inhibited | protein binding: USP9X (induced) | note: acetylation decreases ubiquitination;  phosphorylation impairs interaction with USPX and increases poly ubiquitination | PMID 34758305
- K40 ubiquitylation: GRLLATEkEASARRE | function: protein degradation | process: apoptosis, inhibited | note: DUB3-MCL1 drives chemoresistance in Ovarian Cancer via inhibition of apoptosis;  HDACis and PaTrin-2 led to the ideal therapeutic effect | PMID 28522751; 30718431
- S64 phosphorylation: IGGSAGAsPPSTLTP | function: protein degradation; protein stabilization; molecular association, regulation; ubiquitination | process: carcinogenesis, induced; apoptosis, induced; apoptosis, inhibited | protein binding: BIM (induced); HUWE1 (disrupted); NOXA1 (induced) | PMID 17463001; 26219338; 27166195; 27738316; 36171331
- T68 phosphorylation: AGASPPStLTPDSRR | function: protein stabilization | PMID 27738316
- T70 phosphorylation: ASPPSTLtPDSRRVA | function: protein degradation; protein stabilization; ubiquitination | process: apoptosis, induced | PMID 27166195; 27738316
- T92 phosphorylation: EVPDVTAtPARLLFF | function: protein degradation; protein stabilization; molecular association, regulation; ubiquitination | process: cell cycle regulation; apoptosis, altered; carcinogenesis, inhibited; apoptosis, induced; cell growth, altered | protein binding: PIN1 (induced) | PMID 18676833; 20526282; 21368834; 26205817; 26219338; 27738316; 28751497
- S121 phosphorylation: PAADAIMsPEEELDG | function: protein degradation; protein stabilization; molecular association, regulation; ubiquitination | process: cell cycle regulation; carcinogenesis, inhibited; apoptosis, induced | protein binding: FBXW7 (induced) | PMID 12223490; 21368833; 21368834; 26205817; 27738316
- K136 ubiquitylation: YEPEPLGkRPAVLPL | function: protein degradation | PMID 28522751
- T156 phosphorylation: ESGNNTStDGSLPST | function: protein stabilization | PMID 27738316
- S159 phosphorylation: NNTSTDGsLPSTPPP | function: protein degradation; protein stabilization; molecular association, regulation; ubiquitination | process: cell cycle regulation; carcinogenesis, induced; apoptosis, altered; carcinogenesis, inhibited; cell growth, inhibited; apoptosis, induced; cell growth, induced; apoptosis, inhibited | protein binding: FBXW7 (induced); USP9X (induced); RICTOR (induced); JOSD1 (disrupted) | note: induces gilteritnib and AZD1208 induced apoptosis | PMID 16543145; 21368833; 21368834; 25918246; 26205817; 27738316; 28522751; 32081857; 33658484; 34758305; 36535926; 38284896
- S162 phosphorylation: STDGSLPsTPPPAEE | function: protein stabilization | PMID 27738316
- T163 phosphorylation: TDGSLPStPPPAEEE | function: protein degradation; protein stabilization; molecular association, regulation; ubiquitination | process: cell cycle regulation; carcinogenesis, induced; carcinogenesis, inhibited; cell growth, induced; apoptosis, induced; apoptosis, inhibited; cell growth, altered | protein binding: BAK1 (induced); FBXW7 (induced); BIM (induced); USP9X (induced); NOXA (induced); PIN1 (induced) | PMID 12223490; 18676833; 21368833; 21368834; 25915848; 26205817; 26219338; 27738316; 28301598; 33658484; 34758305; 36346691; 36455198
- K194 ubiquitylation: REQATGAkDTKPMGR | function: protein degradation | PMID 28522751
- K197 ubiquitylation: ATGAKDTkPMGRSGA | function: protein degradation | PMID 28522751
- K279 ubiquitylation: AFVAKHLkTINQESC | domain Bcl-2 | function: protein degradation | PMID 28522751
- T301 phosphorylation: ITDVLVRtKRDWLVK | domain Bcl-2 | function: molecular association, regulation | process: cell cycle regulation; apoptosis, induced | protein binding: MCL1 (induced) | PMID 32322059
- K308 ubiquitylation: TKRDWLVkQRGWDGF | domain Bcl-2 | function: protein degradation | PMID 28522751
